# crossover junction endodeoxyribonuclease RuvC
KEGG ortholog K01159
Symbol: ruvC
EC: 3.1.21.10

[Pathways]
* Homologous recombination (map03440)

[Functional classification]
* KEGG Orthology (KO) > Brite Hierarchies > Protein families: genetic information processing > DNA repair and recombination proteins
* Enzymes > 3. Hydrolases > 3.1  Acting on ester bonds > 3.1.21  Endodeoxyribonucleases producing 5'-phosphomonoesters > 3.1.21.10  crossover junction endodeoxyribonuclease
* DNA repair and recombination proteins > Prokaryotic type > DSBR (double strand breaks repair) > HR (homologous recombination) > RecBC pathway proteins
* DNA repair and recombination proteins > Prokaryotic type > DSBR (double strand breaks repair) > HR (homologous recombination) > RecFOR pathway proteins

[Genes in model organisms]
* Escherichia coli K-12 MG1655: ruvC
* Mycobacterium tuberculosis H37Rv: ruvC
* Pseudomonas aeruginosa PAO1: ruvC
* Synechocystis sp. PCC 6803: Holliday juction resolvase

[Cross-references]
* COG: COG0817
* GO: 0008821

[References]
* West SC. The RuvABC proteins and Holliday junction processing in Escherichia coli. J Bacteriol 178:1237-41 (1996) PMID:8631697
